MNXR195018: reaction in the MetaNetX namespace

Reaction: Leu-Arg = L-Leucyl-D-arginine
Not balanced or not checked.
Compounds:
- Leu-Arg (MNXM1106703; chebi:73528), C12H25N5O3, charge 0, SMILES CC(C)C[C@H](N)C(=O)N[C@@H](CCCNC(=N)N)C(=O)O
- L-Leucyl-D-arginine (MNXM1137342; sabiorkM:31734)
EC numbers: 5.1.1

The same reaction in each source database:
- SABIO-RK 15597: L-Leucyl-L-arginine = L-Leucyl-D-arginine
